# mannuronate-specific alginate lyase
EC 4.2.2.3
Class: Lyases > Carbon-oxygen lyases > Acting on polysaccharides
Systematic name: alginate beta-D-mannuronate---uronate lyase
Also called: alginate lyase I; alginate lyase; alginase I; alginase II; alginase; poly(beta-D-1,4-mannuronide) lyase; poly(beta-D-mannuronate) lyase; aly (gene name) (ambiguous); poly[(1->4)-beta-D-mannuronide] lyase

## Reaction
  Eliminative cleavage of alginate to give oligosaccharides with 4-deoxy-alpha-L-erythro-hex-4-enuronosyl groups at their non-reducing ends and beta-D-mannuronate at their reducing end.

## Reactions in KEGG
  (Alginate)n <=> Oligouronide with 4-deoxy-alpha-L-erythro-hex-4-enopyranuronosyl group (R03706)

## Pathways
  Fructose and mannose metabolism (map00051)
  Metabolic pathways (map01100)

## Comment
  The enzyme catalyses the degradation of alginate by a beta-elimination reaction. It cleaves the (1->4) bond between beta-D-mannuronate and either alpha-L-guluronate or beta-D-mannuronate, generating oligosaccharides with 4-deoxy-alpha-L-erythro-hex-4-enuronosyl groups at their non-reducing ends and beta-D-mannuronate at the reducing end. Depending on the composition of the substrate, the enzyme produces oligosaccharides ranging from two to four residues, with preference for shorter products. cf. EC 4.2.2.11, guluronate-specific alginate lyase.

## Orthologs
  poly(beta-D-mannuronate) lyase (algL, K01729)

## History
  EC 4.2.2.3 created 1965 as EC 4.2.99.4, transferred 1972 to EC 4.2.2.3, modified 1990, modified 2015

## References
  Davidson IW et al. An alginate lysate from Azotobacter vinelandii phage. J Gen Microbiol 98:223-9 (1977) PMID:13144
  Nakada HI and Sweeny PC. Alginic acid degradation by eliminases from abalone hepatopancreas. J Biol Chem 242:845-51 (1967) PMID:6020438
  PREISS J and ASHWELL G. Alginic acid metabolism in bacteria. I. Enzymatic formation of unsaturated oligosac-charides and 4-deoxy-L-erythro-5-hexoseulose uronic acid. J Biol Chem 237:309-16 (1962) PMID:14488584
